# N-acyl-aromatic-amino-acid desaturase
EC 1.3.3.19
Class: Oxidoreductases > Acting on the CH-CH group of donors > With oxygen as acceptor
Systematic name: N-acyl-aromatic amino acid:oxygen 2-oxidoreductase
Also called: tyzC (gene name); oxzB (gene name); trzS (gene name)

[Reaction]
* (1) an N-acyl-L-tryptophan + O2 = a (2E)-N-acyl-2-dehydrotryptophan + H2O2
* (2) an N-acyl-L-tyrosine + O2 = a (2E)-N-acyl-2-dehydrotyrosine + H2O2
* (3) an N-acyl-L-phenylalanine + O2 = a (2E)-N-acyl-2-dehydrophenylalanine + H2O2

[Reactions in KEGG]
* N-Acyl-L-tyrosine + Oxygen <=> (2E)-N-Acyl-2-dehydrotyrosine + Hydrogen peroxide (R13708)
* N-Acyl-L-tryptophan + Oxygen <=> (2E)-N-Acyl-2-dehydrotryptophan + Hydrogen peroxide (R13709)

[Substrates]
* N-acyl-L-tryptophan; O2; N-acyl-L-tyrosine; N-acyl-L-phenylalanine

[Products]
* (2E)-N-acyl-2-dehydrotryptophan; H2O2; (2E)-N-acyl-2-dehydrotyrosine; (2E)-N-acyl-2-dehydrophenylalanine

[Comment]
* Contains FMN. The enzyme catalyses a step in the biosynthesis of oxazolone compounds (phenazolones, tyrazolones, and tryptazolones), which have been reported from Gram-negative as well as Gram-positive bacteria. The enzyme acts along EC 6.1.3.2, N-acyl-2-dehydroaromatic-amino-acid cyclase, and the order in which the two enzymes act has not been determined conclusively. In some organisms the two enzymes form a fusion protein.

[Orthologs]
* N-acyl-aromatic-amino-acid desaturase (tyzC, K29148)
* N-acyl-2-dehydroaromatic-amino-acid cyclase / N-acyl-aromatic-amino-acid desaturase (oxzB, K29150)
* N-acyl-2-dehydroaromatic-amino-acid cyclase / N-acyl-aromatic-amino-acid desaturase (trzS, K29149)

[History]
* EC 1.3.3.19 created 2026

[References]
* de Rond T et al. Co-occurrence of enzyme domains guides the discovery of an oxazolone synthetase. Nat Chem Biol 17:794-799 (2021) PMID:34099916
* Grigg JC et al. Deciphering the biosynthesis of a novel lipid in Mycobacterium tuberculosis expands the known roles of the nitroreductase superfamily. J Biol Chem 299:104924 (2023) PMID:37328106
* Kleetz J et al. The biosynthesis of N-acylated tryptazolone in Mycobacterium tuberculosis and related bacteria. J Biol Chem 302:111079 (2026) PMID:41429352
